Citrulline-nitric oxide cycle

Organism: Oryza sativa
Source: Plant Reactome R-OSA-5633340; GO: nitric oxide biosynthetic process (GO:0006809)

Parent pathway: Amino acid metabolism

Nitric oxide is widely recognized as a signaling molecule in plants. Arginine dependent nitric oxide synthase activity has been reported from two green algae species of the genus Ostreococcus.
PMID: 21119059, 21185769

Steps, following the curated links (steps without a link are placed after those that make their inputs):

Step 1: L-arginine+NADPH+H++oxygen->L-citrulline+nitric oxide+NADP++H2O
Nitric oxide is widely recognized as a signaling molecule in plants. Arginine dependent nitric oxide synthase activity has been reported from two green algae species of the genus Ostreococcus.
Equation: L-Arg + NADPH + H+ + O2 => L-Cit + NO + NADP+ + H2O
Takes place in: plastid stroma
Enzyme or catalyst: nitric-oxide synthase (LOC_Os02g01440) (Os02g0104700), nitric-oxide synthase activity (EC 1.14.13.39)
Where:
  L-Arg = L-argininium(1+)
  L-Cit = L-citrulline zwitterion
  NO = nitric oxide
PMID: 21119059, 21185769

Step 2: Conversion of L-citrulline to L-argininosuccinate
Citrulline is converted into L-arginino-succinate by the enzymatic activity of Argininosuccinate synthase.
Equation: L-Asp + L-Cit + ATP => N-(L-Arginino)succinate + PPi + adenosine 5'-monophosphate
Takes place in: plastid stroma
Enzyme or catalyst: Argininosuccinate synthase, argininosuccinate synthase activity (EC 6.3.4.5)
Where:
  L-Asp = L-aspartate(1-)
  N-(L-Arginino)succinate = (N(omega)-L-arginino)succinate(1-)
  Argininosuccinate synthase = any of argininosuccinate synthase (Os12g0235800), argininosuccinate synthase (LOC_OS11G19770)
Follows, from another pathway: Conversion of L-Ornithine to L-citrulline (in Arginine biosynthesis)
Followed by: step 3

Step 3: Synthesis of Arginine from L-argininosuccinate
L-arginino-succinate is converted into L-arginine by enzymatic activity of Argininosuccinate lyase.
Equation: N-(L-Arginino)succinate => L-Arg + FUMA
Takes place in: plastid stroma
Enzyme or catalyst: argininosuccinate lyase (Os03g0305500), argininosuccinate lyase activity (EC 4.3.2.1)
Where:
  FUMA = fumarate(1-)
Leads on, in another pathway, to: arginase (in Citrulline biosynthesis); Conversion of arginine to ornithine (in Arginine degradation)

Participating genes (4): LOC_OS11G19770, Os02g0104700, Os03g0305500, Os12g0235800